MNXR159092: UDP-Glucuronosyltransferase (UGT) cytosolic (lithocholic acid)

Reaction: Lithocholic acid-3glucuronide, CDCA-3G (MNXM1093268) + UDP (MNXM1102128) = UDP-alpha-D-glucuronate (MNXM1104890) + lithocholate (MNXM741060)
Not balanced or not checked.
Compounds:
- Lithocholic acid-3glucuronide, CDCA-3G (MNXM1093268; biggM:lca3g)
- UDP (MNXM1102128; chebi:58223), C9H11N2O12P2, charge -3, SMILES O=C1C=CN([C@@H]2O[C@H](COP(=O)([O-])OP(=O)([O-])[O-])[C@@H](O)[C@H]2O)C(=O)N1
- UDP-alpha-D-glucuronate (MNXM1104890; chebi:58052), C15H19N2O18P2, charge -3, SMILES O=C1C=CN([C@@H]2O[C@H](COP(=O)([O-])OP(=O)([O-])O[C@H]3O[C@H](C(=O)[O-])[C@@H](O)[C@H](O)[C@H]3O)[C@@H](O)[C@H]2O)C(=O)N1
- lithocholate (MNXM741060; chebi:29744), C24H39O3, charge -1, SMILES C[C@H](CCC(=O)[O-])[C@H]1CC[C@H]2[C@@H]3CC[C@@H]4C[C@H](O)CC[C@]4(C)[C@H]3CC[C@]12C

The same reaction in each source database:
- BiGG LCA3GSc (UDP-Glucuronosyltransferase (UGT) cytosolic (lithocholic acid)): UDP C9H11N2O12P2 + Lithocholic acid-3glucuronide, CDCA-3G = UDP-D-glucuronate + Lithocholate
- BiGG LCA3GSr (UDP-Glucuronosyltransferase (UGT) ER (lithocholic acid)): UDP C9H11N2O12P2 + Lithocholic acid-3glucuronide, CDCA-3G = UDP-D-glucuronate + Lithocholate
